Pathway: polypeptide chain elongation
Organism: Prochlorococcus marinus (strain MIT 9301)

Class: Protein biosynthesis

Member: Elongation factor P, gene efp (P9301_00251), UniProt A3PA73
  Location: Cytoplasm
  Function: Involved in peptide bond synthesis. Stimulates efficient translation and peptide-bond synthesis on native or reconstituted 70S ribosomes in vitro. Probably functions indirectly by altering the affinity of the ribosome for aminoacyl-tRNA, thus increasing their reactivity as acceptors for peptidyl transferase.
  Evidence for the pathway: by sequence model
